Organism: Microcystis aeruginosa (strain NIES-843 / IAM M-2473)

Sub-pathway: pyridoxal 5'-phosphate from pyridoxamine 5'-phosphate
Step 1 of 1: Pyridoxine/pyridoxamine 5'-phosphate oxidase, gene pdxH (MAE_57790), UniProt B0JI39, EC 1.4.3.5
  pyridoxamine 5'-phosphate + O2 + H2O = pyridoxal 5'-phosphate + H2O2 + NH4(+) [RHEA:15817]
  pyridoxine 5'-phosphate + O2 = pyridoxal 5'-phosphate + H2O2 [RHEA:15149]
  Cofactors: FMN
  Evidence for the pathway: by sequence model

Sub-pathway: pyridoxal 5'-phosphate from pyridoxine 5'-phosphate
Step 1 of 1: Pyridoxine/pyridoxamine 5'-phosphate oxidase, gene pdxH (MAE_57790), UniProt B0JI39, EC 1.4.3.5
  pyridoxamine 5'-phosphate + O2 + H2O = pyridoxal 5'-phosphate + H2O2 + NH4(+) [RHEA:15817]
  pyridoxine 5'-phosphate + O2 = pyridoxal 5'-phosphate + H2O2 [RHEA:15149]
  Cofactors: FMN
  Evidence for the pathway: by sequence model

Pathway: pyridoxal 5'-phosphate salvage (cofactor metabolism) in Microcystis aeruginosa (strain NIES-843 / IAM M-2473).
